Relations of Homo sapiens PAICS in INOH, through Pathway Commons
Pathway Commons derived these pairs by rule from the database's reactions. Any PMIDs belong to those reactions, and may not test the pair. Where INOH names a whole class, such as kinases, every member is listed, tested or not.

PAICS controls consumption of carbon dioxide [PMID 2183217, 2253271, 17224163, 18388293].